MNXR113944: D-galactose 1-epimerase

Reaction: D-galactose (MNXM1108176) = alpha-D-galactose (MNXM1364486)
Mass and charge balanced.
EC numbers: 5.1.3.3 (aldose 1-epimerase)

The same reaction in each source database:
- KEGG R10619 (D-galactose 1-epimerase; aldose 1-epimerase): D-Galactose <=> alpha-D-Galactose
- ModelSEED rxn40368 (D-galactose 1-epimerase): Galactose = alpha-D-Galactose
